4-tert-octylphenol
Oryzias latipes, Comparative Toxicogenomics Database, MeSH C105260

4-tert-octylphenol results in increased activity of protein:
- ESR1 (PMID 24689804)

4-tert-octylphenol results in increased expression of mRNA:
- ESR1 (PMID 34725835)

4-tert-octylphenol results in increased expression of protein:
- VTG1 (PMID 34725835)
